Pathway: AMP biosynthesis via salvage pathway
Organism: Mesoplasma florum (strain ATCC 33453 / NBRC 100688 / NCTC 11704 / L1) (Acholeplasma florum)

Class: Purine metabolism

Sub-pathway: AMP from ADP
Step 1 of 1: Adenylate kinase, gene adk (Mfl144), UniProt Q6F1X3, EC 2.7.4.3
  AMP + ATP = 2 ADP [RHEA:12973]
  Location: Cytoplasm
  Function: Catalyzes the reversible transfer of the terminal phosphate group between ATP and AMP. Plays an important role in cellular energy homeostasis and in adenine nucleotide metabolism.
  Evidence for the pathway: by sequence model

Sub-pathway: AMP from adenine
Step 1 of 1: Adenine phosphoribosyltransferase, gene apt (Mfl276), UniProt Q6F1J0, EC 2.4.2.7
  AMP + diphosphate = 5-phospho-alpha-D-ribose 1-diphosphate + adenine [RHEA:16609]
  Location: Cytoplasm
  Function: Catalyzes a salvage reaction resulting in the formation of AMP, that is energically less costly than de novo synthesis.
  Evidence for the pathway: by sequence model
